Gene list: SUBTILISIN-LIKE_SERINE_PROTEASES
Species: Arabidopsis thaliana
Database: PlantGSEA
Description: Subtilisin-like Serine Proteases
Collection: other

Genes (53):
- AIR3 (Subtilisin-like serine endopeptidase family protein)
- ALE1 (PA-domain containing subtilase family protein)
- ARA12 (Subtilase family protein)
- AT1G20150 (Subtilisin-like serine endopeptidase family protein)
- AT1G30600 (Subtilase family protein)
- AT1G32950 (Subtilase family protein)
- AT1G32970 (Subtilisin-like serine endopeptidase family protein)
- AT1G66210 (Subtilisin-like serine endopeptidase family protein)
- AT1G66220 (Subtilase family protein)
- AT2G05920 (Subtilase family protein)
- AT2G39850 (Subtilisin-like serine endopeptidase family protein)
- AT3G14067 (Subtilase family protein)
- AT3G14240 (Subtilase family protein)
- AT3G46840 (Subtilase family protein)
- AT3G46850 (Subtilase family protein)
- AT4G10510 (Subtilase family protein)
- AT4G10520 (Subtilase family protein)
- AT4G10530 (Subtilase family protein)
- AT4G10540 (Subtilase family protein)
- AT4G10550 (Subtilase family protein)
- AT4G15040 (Subtilisin-like serine endopeptidase family protein)
- AT4G20430 (Subtilase family protein)
- AT4G21630 (Subtilase family protein)
- AT4G21640 (Subtilase family protein)
- AT4G21650 (Subtilase family protein)
- AT4G30020 (PA-domain containing subtilase family protein)
- AT5G03620 (Subtilisin-like serine endopeptidase family protein)
- AT5G11940 (Subtilase family protein)
- AT5G44530 (Subtilase family protein)
- AT5G45640 (Subtilisin-like serine endopeptidase family protein)
- AT5G45650 (subtilase family protein)
- AT5G58820 (Subtilisin-like serine endopeptidase family protein)
- AT5G58830 (Subtilisin-like serine endopeptidase family protein)
- AT5G58840 (Subtilase family protein)
- AT5G59100 (Subtilisin-like serine endopeptidase family protein)
- AT5G59130 (Subtilase family protein)
- AT5G59190 (subtilase family protein)
- AT5G67090 (Subtilisin-like serine endopeptidase family protein)
- ATSBT5.2 (Subtilisin-like serine endopeptidase family protein)
- HSA32 (Aldolase-type TIM barrel family protein)
- S1P (SITE-1 protease)
- SBT1.3 (subtilase 1.3)
- SBT3.12 (subtilase 3.12)
- SBT3.3 (Subtilase family protein)
- SBT3.5 (Subtilase family protein)
- SBT4.12 (subtilase 4.12)
- SBT4.13 (subtilase 4.13)
- SBT5.4 (Subtilase family protein)
- SBTI1.1 (subtilase family protein)
- SLP2
- SLP3 (subtilisin-like serine protease 3)
- UNE17 (Subtilisin-like serine endopeptidase family protein)
- XSP1 (xylem serine peptidase 1)
